# ComA regulon

Organism: Bacillus licheniformis DSM 13
Source: RegPrecise 3
Regulator type: Transcription factor
Regulation mode: activator
Size: 5 genes in 2 operons
Method: comparative genomics reconstruction; positions are relative to the first gene's start codon

Regulated operons:
Operon degQ
  Site: TTGCGGTGTAACGCAT-(16)-TTTCGG at -143 (score 8.4)
  degQ (BLi03360): Degradation enzyme regulation protein DegQ
Operon srfAC-srfAB-srfAC-srfAD
  Sites: TTTCGGGATCGCGCAT-(17)-ATTCGG at -405 (score 8.2); ATTCGGTATCCCGCAT-(17)-TTTCGG at -372 (score 9.3)
  srfAC (BLi00401): Surfactin synthetase subunit 1
  srfAB (BLi00402): Surfactin synthetase subunit 2
  srfAC (BLi00403): Surfactin synthetase subunit 3
  srfAD (BLi00404): Surfactin synthetase thioesterase subunit (EC 3.1.2.-)

Biological process: Competence
Effector: ComP, sensor histidine kinase (ComX)
Regulator family: LuxR
Regulator locus tag: BLi03353
Regulog: ComA - Bacillales
